NOS1: pathway-derived functional interactions
Reactome functional interaction network. Organism: Homo sapiens.

NOS1 acts on [activation] PLN, PRKACA, TNNI3.
NOS1 is acted on by [activation] CDK4, PPP1CA, PRKAR1A, PRKAR2A, PRKAR2B, PRKCA, PRKCB.
NOS1 is functionally linked, without direction, to [same complex, shared input] ATP2B4.
NOS1 is inhibited by (-) [inhibition] DKFZP686O088, KNG1.